Chlorophyll biosynthesis in Roseiflexus castenholzii (strain DSM 13941 / HLO8)

Class: Porphyrin-containing compound metabolism

Member: Glutamyl-tRNA reductase, gene hemA (Rcas_2026), UniProt A7NKU4, EC 1.2.1.70
  (S)-4-amino-5-oxopentanoate + tRNA(Glu) + NADP(+) = L-glutamyl-tRNA(Glu) + NADPH + H(+) [RHEA:12344]
  Function: Catalyzes the NADPH-dependent reduction of glutamyl-tRNA(Glu) to glutamate 1-semialdehyde (GSA).
  Evidence for the pathway: by sequence model
Member: Porphobilinogen deaminase, gene hemC (Rcas_2030), UniProt A7NKU8, EC 2.5.1.61
  4 porphobilinogen + H2O = hydroxymethylbilane + 4 NH4(+) [RHEA:13185]
  Cofactors: dipyrromethane
  Function: Tetrapolymerization of the monopyrrole PBG into the hydroxymethylbilane pre-uroporphyrinogen in several discrete steps.
  Evidence for the pathway: by sequence model
Member: Glutamate-1-semialdehyde 2,1-aminomutase, gene hemL (Rcas_2033), UniProt A7NKV1, EC 5.4.3.8
  (S)-4-amino-5-oxopentanoate = 5-aminolevulinate [RHEA:14265]
  Cofactors: pyridoxal 5'-phosphate
  Location: Cytoplasm
  Evidence for the pathway: by sequence model
